PSMA8 (Homo sapiens): relations recorded in Comparative Toxicogenomics Database

PSMA8 is affected by 4,4'-sulfonyldiphenol [PMID 31601247]; benzo[a]pyrene [PMID 27901495]; benzo[e]pyrene [PMID 30157460]; bisphenol A [PMID 31601247]; methapyrilene [PMID 30157460]; quercitrin [PMID 25193878]; rotenone [PMID 29955902].